# lysine racemase
KEGG reaction R00460

Equation
L-Lysine <=> D-Lysine

Compounds
L-Lysine (C00047, C6H14N2O2)
D-Lysine (C00739, C6H14N2O2)

Substrate-product pairs
L-Lysine / D-Lysine (RC00302)

Pathways
Lysine degradation (map00310)
D-Amino acid metabolism (map00470)
Metabolic pathways (map01100)
Microbial metabolism in diverse environments (map01120)

Modules
Lysine degradation, bacteria, L-lysine => D-lysine => succinate (M00960)

Enzymes
amino-acid racemase (EC 5.1.1.10)
lysine racemase (EC 5.1.1.5)

Orthologs
amino-acid racemase (racX, ygeA, K25316): E. coli ygeA
amino-acid racemase (alr, bsrV, K25317)

Cross-references
RHEA: 22867
